Possible Homo sapiens genes, matched automatically to the figure's text: TPK1, NRG1, SF1

Caption: GPs unmask cryptic variation in parallel signaling pathways and subpathways. (a) Loci that interact with GPa influence FLO11 regulation by the Ras pathway. (b) GPb uncovers loci that primarily act through a different Ras subpathway involving Mds3, Srv2, and Tpk3. (c) Loci interacting with GPc function in a number of different pathways that are capable of regulating FLO11 activity. The locations of transcription factor-binding sites are not intended to reflect specific positioning along the FLO11 promoter. GPs, genetic perturbations.
Paper: Layers of Cryptic Genetic Variation Underlie a Yeast Complex Trait. Jonathan T. Lee, et al. Genetics. 2019 Apr;211(4):1469-1482. PMC6456305, F6
Pathway figure: GPs unmask cryptic variation in parallel signaling pathways and subpathways
